Reaction: dTDP + H(+) + erythromycin D = dTDP-alpha-D-desosamine + 3-O-alpha-L-mycarosylerythronolide B
Mass and charge balanced.
Compounds:
- dTDP (MNXM152; chebi:58369), C10H13N2O11P2, charge -3, SMILES CC1=CN([C@H]2C[C@H](O)[C@@H](COP(=O)([O-])OP(=O)([O-])[O-])O2)C(=O)NC1=O
- H(+) (MNXM1; mnx:PROTON), H, charge 1, SMILES [H+]
- erythromycin D (MNXM729710; chebi:63677), C36H66NO12, charge 1, SMILES CC[C@H]1OC(=O)[C@H](C)[C@@H](O[C@H]2C[C@@](C)(O)[C@@H](O)[C@H](C)O2)[C@H](C)[C@@H](O[C@@H]2O[C@H](C)C[C@H]([NH+](C)C)[C@H]2O)[C@](C)(O)C[C@@H](C)C(=O)[C@H](C)[C@@H](O)[C@H]1C
- dTDP-alpha-D-desosamine (MNXM1556; chebi:63260), C18H30N3O13P2, charge -1, SMILES CC1=CN([C@H]2C[C@H](O)[C@@H](COP(=O)([O-])OP(=O)([O-])O[C@H]3O[C@H](C)C[C@H]([NH+](C)C)[C@H]3O)O2)C(=O)NC1=O
- 3-O-alpha-L-mycarosylerythronolide B (MNXM734583; chebi:28343), C28H50O10, charge 0, SMILES CC[C@H]1OC(=O)[C@H](C)[C@@H](O[C@H]2C[C@@](C)(O)[C@@H](O)[C@H](C)O2)[C@H](C)[C@@H](O)[C@](C)(O)C[C@@H](C)C(=O)[C@H](C)[C@@H](O)[C@H]1C

The same reaction in each source database:
- KEGG: dTDP-D-desosamine + 3-O-alpha-Mycarosylerythronolide B <=> Erythromycin D + dTDP
- MetaCyc: dTDP-D-desosamine + 3-alpha-mycarosylerythronolide B => erythromycin D + dTDP + H+
- Rhea: 3-O-alpha-L-mycarosylerythronolide B + dTDP-alpha-D-desosamine = erythromycin D + dTDP + H(+)
- ModelSEED: 3-O-Mycarosylerythronolide B + dTDP-alpha-D-desosamine = dTDP + Erythromycin D

Names: dTDP-D-desosamine:3-O-mycarosylerythronolide-B 5-O-beta-D-desosaminyltransferase; R05531; desosaminyl transferase EryCIII; 3-alpha-mycarosylerythronolide B desosaminyl transferase
EC numbers: 2.4.1.278 (3-alpha-mycarosylerythronolide B desosaminyl transferase)
Source identifiers: KEGG R05531, MetaCyc RXN-12808, Rhea 32091, ModelSEED rxn03820
MetaNetX MNXR149244
